Relations of Homo sapiens RPL37A in Comparative Toxicogenomics Database, through Pathway Commons
Gene-to-gene relations here were derived automatically, often by joining two papers through a shared chemical. They need not mean that one gene acts on the other.

RPL37A has its state changed by AQP7 [PMID 11972053, 32406909]; AQP9 [PMID 11972053, 19341753, 32406909]; AS3MT [PMID 28537708, 32406909]; CTSL [PMID 23968587, 32406909]; GSTO1 [PMID 16930657, 32406909]; OGA; PNP [PMID 12928150, 19248796, 32406909]; SLCO1B1 [PMID 16479312, 32406909].
RPL37A is affected by (-)-demecolcine [PMID 23649840]; (-)-epigallocatechin 3-gallate [PMID 22079256]; 17beta-estradiol [PMID 23019147]; Bisphenol B [PMID 34186270]; N(alpha)-methyl-L-tryptophan [PMID 31054353]; Selenium [PMID 19244175]; Vincristine [PMID 23649840]; Zinc deficiency [PMID 18356318]; aristolochic acid A [PMID 33212167]; arsenite(3-) [PMID 32406909]; beauvericin [PMID 32407736]; benzo[a]pyrene diol epoxide I [PMID 19150397, 20018196]; beryllium sulfate [PMID 16314022]; bis(2-ethylhexyl) phthalate [PMID 28412506]; bisphenol A [PMID 25181051, 29275510, 30903817, 31601247, 32145629, 33670352 and 2 more]; cobalt dichloride [PMID 19376846]; coumestrol [PMID 19167446]; disodium selenite [PMID 18175754]; enniatin [PMID 32407736]; enzyme inhibitor [PMID 23301498]; formaldehyde [PMID 20655997, 23649840]; hydralazine [PMID 17183730]; ivermectin [PMID 32959892]; methyl methanesulfonate [PMID 23649840]; methylmercury chloride [PMID 34089799].
RPL37A is affected by methylparaben [PMID 31745603]; potassium chromate [PMID 22079256]; ribonucleotide; succimer [PMID 26378955]; sunitinib [PMID 31533062]; valproic acid [PMID 17183730, 23179753, 27188386, 29154799].
RPL37A is in a complex with G3BP1.